Gluconeogenesis in Alkalilimnicola ehrlichii (strain ATCC BAA-1101 / DSM 17681 / MLHE-1)

Class: Carbohydrate biosynthesis

Member: Fructose-1,6-bisphosphatase class 1, gene fbp (Mlg_2636), UniProt Q0A5B1, EC 3.1.3.11
  beta-D-fructose 1,6-bisphosphate + H2O = beta-D-fructose 6-phosphate + phosphate [RHEA:11064]
  Cofactors: Mg(2+)
  Location: Cytoplasm
  Evidence for the pathway: by sequence model
Member: Triosephosphate isomerase, gene tpiA (Mlg_1972), UniProt Q0A773, EC 5.3.1.1
  D-glyceraldehyde 3-phosphate = dihydroxyacetone phosphate [RHEA:18585]
  Location: Cytoplasm
  Function: Involved in the gluconeogenesis. Catalyzes stereospecifically the conversion of dihydroxyacetone phosphate (DHAP) to D-glyceraldehyde-3-phosphate (G3P).
  Evidence for the pathway: by sequence model
